MNXR164280: reaction in the MetaNetX namespace

Reaction: a [corrinoid adenosyltransferase] (MNXM1089719) + adenosylcob(III)inamide (MNXM1103715) + triphosphate (MNXM332) = ATP (MNXM3) + [corrinoid adenosyltranferase]-cob(I)inamide (MNXM743831)
Not balanced or not checked.
Compounds:
- a [corrinoid adenosyltransferase] (MNXM1089719; metacycM:Corrinoid-Adenosyltransferases), H4*, charge 0, SMILES [H][*]([H])([H])[H]
- adenosylcob(III)inamide (MNXM1103715; chebi:2480), C58H84CoN16O11, charge 1, SMILES CC1=C2N3[C@H]([C@H](CC(N)=O)[C@@]2(C)CCC(=O)NC[C@@H](C)O)[C@]2(C)[N+]4=C(C(C)=C5[N+]6=C(C=C7[N+](=C1[C@@H](CCC(N)=O)C7(C)C)[Co-2]364C[C@H]1O[C@@H](N3C=NC4=C3N=CN=C4N)[C@H](O)[C@@H]1O)[C@@H](CCC(N)=O)[C@]5(C)CC(N)=O)[C@@H](CCC(N)=O)[C@]2(C)CC(N)=O
- triphosphate (MNXM332; chebi:18036), O10P3, charge -5, SMILES O=P([O-])([O-])OP(=O)([O-])OP(=O)([O-])[O-]
- ATP (MNXM3; chebi:30616), C10H12N5O13P3, charge -4, SMILES NC1=NC=NC2=C1N=CN2[C@@H]1O[C@H](COP(=O)([O-])OP(=O)([O-])OP(=O)([O-])[O-])[C@@H](O)[C@H]1O
- [corrinoid adenosyltranferase]-cob(I)inamide (MNXM743831; metacycM:CPD-20907), C48H72CoN11O8*, charge 0, SMILES [*].CC1=C2N3[C@H]([C@H](CC(N)=O)[C@@]2(C)CCC(=O)NC[C@@H](C)O)[C@]2(C)[N+]4=C(C(C)=C5[N+]6=C(C=C7[N+](=C1[C@@H](CCC(N)=O)C7(C)C)[Co-3]364)[C@@H](CCC(N)=O)[C@]5(C)CC(N)=O)[C@@H](CCC(N)=O)[C@]2(C)CC(N)=O

The same reaction in each source database:
- MetaCyc RXN-19343: 2 ATP + 2 [corrinoid adenosyltranferase]-cob(I)inamide + 2 H+ => 2 adenosylcobinamide + 2 triphosphate + 2 a [corrinoid adenosyltransferase]
